Conserved Docking Site in MEKs Mediates High-affinity Binding to MAP Kinases and Cooperates with a Scaffold Protein to Enhance Signal Transmission
A Conserved Docking Site in MEKs Mediates High-affinity Binding to MAP Kinases and Cooperates with a Scaffold Protein to Enhance Signal Transmission. A. Jane Bardwell, et al. J Biol Chem. ;276(13):10374-10386. PMC3021106, F7

A, the ability of a MEK to interact with its cognate MAPK both by an active site-target residue interaction (1) and by a docking interaction (2) comprises, in principle, a “double selection” that has the potential to promote the efficiency and fidelity of MAPK activation. To aid conceptualization, these two interactions are shown as occurring simultaneously. Alternatively, they may occur in kinetically distinct steps (, ). The region of the MAPK that is phosphorylated by the MEK is represented by a chain of five circles. B, view of scaffolding as special case of docking (or visa versa). Compare with A, the scaffold protein is indicated by an S. C, overlapping roles of docking and scaffolding in promoting MAPK cascade signaling. MAPK activation is promoted by direct MEK-MAPK binding via the active site (1) and the docking site (2), and by binding of both MEK and MAPK to a scaffold (S) protein (3). In support of the scheme shown, it is known that the catalytic domain of Ste7 binds to Ste5 (, ), whereas the N terminus of Ste7 binds to Fus3 (this study and Refs. and ). It is likely, therefore, that Ste7 can bind to both Ste5 and Fus3 simultaneously. We have shown here that mutations in the MAPK-docking site of MEK (2), combined with mutations in the MEK-binding site (3) of the scaffold Ste5, or with deletion of the scaffold entirely, leads to a synergistic reduction in MAPK activation in the yeast mating pheromone response pathway.

Text mining of the figure suggests these Homo sapiens genes: MAPK10, MAPK11, MAPK9, MAP2K2, MAPK13, MAPK12, MAPK3, MAP3K1, MAPK1, MAPK14, MAPK8, MAP2K1
